DEVELOPMENTAL CIGARETTE SMOKE EXPOSURE II: HIPPOCAMPUS PROTEOME AND METABOLOME PROFILES IN ADULT OFFSPRING
DEVELOPMENTAL CIGARETTE SMOKE EXPOSURE II: HIPPOCAMPUS PROTEOME AND METABOLOME PROFILES IN ADULT OFFSPRING. Rachel E. Neal, et al. Reprod Toxicol. ;65:436-447. PMC5091087, F5

As shown below, insulin signaling is a central node that regulates an abundance of metabolic proteins found to be altered in the hippocampus of offspring exposed throughout development to cigarette smoke.

Possible Homo sapiens genes, matched automatically to the figure's text: ECHS1, ENO2, CCT6A, DPYSL2, ENO1, PGAM1, PKM, PGK1, NSF, MDH2, NAPB
